Transferred to 1.13.11.75
EC 1.14.99.41
Class: Oxidoreductases > Acting on paired donors, with incorporation or reduction of molecular oxygen > Miscellaneous

## Comment
  Transferred entry: all-trans-8'-apo-beta-carotenal 15,15'-oxygenase. Now EC 1.13.11.75, all-trans-8'-apo-beta-carotenal 15,15'-oxygenase

## History
  EC 1.14.99.41 created 2010, deleted 2013
